# rRNA (adenine-N6,N6)-dimethyltransferase (ksgA, PA0592)

Organism: Pseudomonas aeruginosa PAO1
Location: Cytoplasmic
General function: RNA metabolic process, rRNA modification, rRNA processing
Specific function: homogentisate 1,2-dioxygenase activity, rRNA (adenine-N6,N6-)-dimethyltransferase activity, rRNA methyltransferase activity, rRNA (adenine) methyltransferase activity